Tris(butoxyethyl)phosphate
KEGG compound C14446
Also called: Tris(2-butoxyethyl) phosphate

Properties
* Formula: C18H39O7P
* Exact mass: 398.2433
* Mol weight: 398.47

Cross-references
* CAS: 78-51-3
* PubChem: 17395446
* ChEBI: 35038
* NIKKAJI: J2.828B
